A drug

Properties
- Formula: C16H15F3N4
- Exact mass: 320.1249
- Mol weight: 320.31

Efficacy
- Antiviral, Autoimmune disease treatment, Toll-like receptor antagonist

Targets
- TLR7
- TLR8 (CD288)

Pathways of the targets
- Neutrophil extracellular trap formation (hsa04613)
- Toll-like receptor signaling pathway (hsa04620)
- Coronavirus disease (hsa05171)

This drug is Enpatoran (USAN/INN).
KEGG drug D12261

Classification
- Target-based classification of drugs > Signaling molecules and receptors > Pattern recognition receptors > Toll-like receptors > TLR7
- Target-based classification of drugs > Signaling molecules and receptors > Pattern recognition receptors > Toll-like receptors > TLR8 (CD288)

Comment
- Treatment of COVID-19, systemic lupus erythematosus (SLE), cutaneous lupus erythematosus (CLE)

Cross-references
- CAS: 2101938-42-3
- PubChem: 497620674
- PDB-CCD: QLH[PDBj]
